Reaction: Glyceric acid 1,3-biphosphate + ADP = 4 H(+) + ATP + (2R)-3-phosphoglycerate
Mass and charge balanced.
Compounds:
- Glyceric acid 1,3-biphosphate (MNXM1364465; chebi:89363), C3H8O10P2, charge 0, SMILES O=C(OP(=O)(O)O)C(O)COP(=O)(O)O
- ADP (MNXM40333; chebi:456216), C10H12N5O10P2, charge -3, SMILES NC1=NC=NC2=C1N=CN2[C@@H]1O[C@H](COP(=O)([O-])OP(=O)([O-])[O-])[C@@H](O)[C@H]1O
- H(+) (MNXM1; mnx:PROTON), H, charge 1, SMILES [H+]
- ATP (MNXM3; chebi:30616), C10H12N5O13P3, charge -4, SMILES NC1=NC=NC2=C1N=CN2[C@@H]1O[C@H](COP(=O)([O-])OP(=O)([O-])OP(=O)([O-])[O-])[C@@H](O)[C@H]1O
- (2R)-3-phosphoglycerate (MNXM727604; chebi:58272), C3H4O7P, charge -3, SMILES O=C([O-])[C@H](O)COP(=O)([O-])[O-]

The same reaction in each source database:
- SABIO-RK: Glycerate 3-phosphate + ATP = Glycerate 1,3-bisphosphate + ADP

Names: phosphoglycerate kinase (GTP); phosphoglycerate kinase
EC numbers: 2.7.2.10 (phosphoglycerate kinase (GTP)); 2.7.2.3 (phosphoglycerate kinase)
Source identifiers: SABIO-RK 6
MetaNetX MNXR191160
